A KEGG ortholog group

Pathways:
  Shigellosis (map05131)

Functional classification:
  KEGG Orthology (KO) > Brite Hierarchies > Protein families: genetic information processing > Membrane trafficking
  Membrane trafficking > Endocytosis > Bin/Amphiphysin/Rvs (BAR) family proteins > F-BAR proteins

This ortholog is formin-binding protein 1.
KEGG ortholog K20121
Symbol: FNBP1

Genes in model organisms:
  Homo sapiens (human): FNBP1, FNBP1L
  Mus musculus (house mouse): Fnbp1, Fnbp1l
  Drosophila melanogaster (fruit fly): 3L:complement(4322491..>4364102) Cip4
  Caenorhabditis elegans (nematode): toca-1, toca-2
  Saccharomyces cerevisiae (budding yeast): BZZ1
  Rattus norvegicus (rat): Fnbp1, Fnbp1l
  Danio rerio (zebrafish): fnbp1l, fnbp1a, fnbp1b
  Schizosaccharomyces pombe (fission yeast): bzz1

References:
  Kamioka Y et al. A novel dynamin-associating molecule, formin-binding protein 17, induces tubular membrane invaginations and participates in endocytosis. J Biol Chem 279:40091-9 (2004) doi:10.1074/jbc.M404899200
  Ho HY et al. Toca-1 mediates Cdc42-dependent actin nucleation by activating the N-WASP-WIP complex. Cell 118:203-16 (2004) doi:10.1016/j.cell.2004.06.027
